MNXR151817: formate:ferricytochrome-c-553 oxidoreductase

Reaction: CO2 + 2 Ferrocytochrome c-553 = formate + 2 Ferricytochrome c-553
Not balanced or not checked.
Compounds:
- CO2 (MNXM13; chebi:16526), CO2, charge 0, SMILES O=C=O
- Ferrocytochrome c-553 (MNXM731980; keggC:C01071)
- formate (MNXM39; chebi:15740), CHO2, charge -1, SMILES [H]C(=O)[O-]
- Ferricytochrome c-553 (MNXM731979; keggC:C01070)
EC numbers: 1.17.2.3 (formate dehydrogenase (cytochrome c-553))

The same reaction in each source database:
- KEGG R03215 (formate:ferricytochrome-c-553 oxidoreductase): Formate + 2 Ferricytochrome c-553 <=> CO2 + 2 Ferrocytochrome c-553 + H+
